Pathway figure: Integrated summary of
Alpha-glucan metabolic pathways in bacteria
Paper: Architecture,
Function, Regulation, and Evolution
of α-Glucans Metabolic Enzymes in Prokaryotes. Javier O. Cifuente, et al. Chem Rev. 2024 Apr 24;124(8). PMC11046441, F18
Automatic matches of the figure's words to Homo sapiens gene names (unchecked): ATP8A2, MTG1, ZBTB22, SMS, TBX4, SEPHS1, PDSS1, ADRA1D, MAK, ALPK3, HM13, TRE-TTC3-1, TREH, MAL, MRTFA, TIRAP, GSTZ1, IGKV3D-20

Caption: Integrated summary of α-glucan metabolic pathways in bacteria. The scheme reflects the overlay of different metabolic routes and enzymes discussed, evoking the idea of an underlying common theme supported by the evolution of an ancestral metabolism. The prokaryotic cell is depicted as enclosed by its membrane (double dotted boundary line) where glucose and other sugars enter and are transformed along the gluconeogenesis pathway eventually leading to the synthesis of glucose 1-phosphate, which is subsequently activated by forming sugar donors NDP-glucose (ADP-glucose or UDP-glucose). Different pathways for intra- and extracellular α-glucan synthesis depart from top to bottom, traversing the synthesis of glucose disaccharides. The area of the metabolism comprises reactions requiring nucleotide-sugar donors (violet background shade) and independent nucleotide-sugar (light blue background shade). The parallel biosynthetic routes follow similar transformations catalyzed by enzymes with typical catalytic domain architecture. Rossmann folds enzymes, preeminently NDP-sugar transferases (blue hexagons), and GT-B fold (yellow circles) drive transformation involving nucleotide derivatives. In contrast, TIM barrel folds (red boxes) take control of all nucleotide-independent transformations. Other intermediate reactions are driven by HAD domain phosphorylases (green parallelograms), which catalyze disaccharide dephosphorylation, and the phosphorylation of maltose carried out by the Maltokinase (violet trapezium)
